Possible Homo sapiens genes, matched automatically to the figure's text: IGLL5, TFPI2, C2, DGKA, FOS, CD28, GATA4, GATA3, CD3E, TNFSF11, IL21, ENG, IL13, SERPINF1, PTGS2, STAT6, C1QB, PLCB1, BCL6, PIK3CG, GPX3

Caption: IPA network analysis of differentially expressed proteins in G6PC3 deficiencyIngenuity Pathway Analysis (IPA)-based network 1 of the 148 differentially expressed protein panel. The network is displayed graphically as nodes (gene/gene products) and edges (the biological relationship between nodes). The node color intensity indicates the expression of genes: red is upregulated and green is downregulated in plasma. The fold change values of differentially expressed proteins are indicated under each corresponding node. Node shapes indicate the functional class of the gene product as shown in the key.
Paper: Comprehensive multi-omics analysis of G6PC3 deficiency-related congenital neutropenia with inflammatory bowel disease. Majed Dasouki, et al. iScience. 2021 Mar 19;24(3):102214. PMC7960940, F7
Pathway figure: IPA network analysis of differentially expressed proteins in G6PC3 deficiencyIngenuity Pathway Analysis (IPA)-based network 1 of the 148 differentially expressed protein panel
